Protein complexes predicted from mass spectrometry experiments, hu.MAP 3.0, confidence level 1 of 6 (1 is the highest)
Organism: Homo sapiens

Complex 03240.1: SCHIP1, MTMR2
Complex 03241.1: RAD17, RB1, CHTF8, RFC4, RFC2, RFC5, ATAD5, CDC6, DSCC1
Complex 03242.1: MLNR, PCNX1
Complex 03243.1: CCDC125, FNBP4, LURAP1
Complex 03244.1: STXBP1, STXBP2
Complex 03245.1: GNPDA1, GNPDA2, AMDHD2
Complex 03246.1: DUSP14, SYT16
Complex 03247.1: ADH1B, ADH1A
Complex 03248.1: GLYATL1, TRMT1
Complex 03249.1: APOOL, CRACR2B, CARD19
Complex 03250.1: SRSF2, PRPF38B
Complex 03251.1: TNFSF13, DPCD
Complex 03252.1: TPPP, PCTP
Complex 03253.1: RNPS1, ACIN1
Complex 03254.1: CHEK1, TDP2, P51784, TCEAL1, ZUP1, SCNM1, SBNO2, KDM3A
Complex 03255.1: GPX3, PHF11
Complex 03256.1: PSPH, Q96FA7
Complex 03257.1: GIPC1, APPL2, GIPC3, APPL1
Complex 03258.1: TRIO, ADA2
Complex 03259.1: SNRPC, POSTN
Complex 03260.1: PSG9, SECISBP2L
Complex 03261.1: MAP2K5, MAPK7
Complex 03262.1: HLA-DQB1, DNAJB14
Complex 03263.1: ZNF200, TASOR2
Complex 03264.1: EEF1AKMT1, EGLN1
Complex 03265.1: MYO1F, STYK1, IRF7
Complex 03266.1: KLRC2, LHFPL2
Complex 03267.1: INPP4A, NXF3, NXT2
Complex 03268.1: DNAJC10, FBLN5
Complex 03269.1: PCBP2, ZFHX3, MOCOS, WRAP53
Complex 03270.1: SELENOH, ANGPTL4
Complex 03271.1: LAMTOR5, LAMTOR4, RRAGB, RRAGA, RPTOR, LAMTOR3
Complex 03272.1: C4orf46, ACSBG2, TMEM164, KIF2B, CEP170B
Complex 03273.1: NR2C1, NR2C2, JAZF1
Complex 03274.1: SPRED2, PDP1
Complex 03275.1: HPS6, HPS3, HPS5
Complex 03276.1: ERBB3, NRG1, TMEM39B, GLOD4
Complex 03277.1: DPP9, ANKRD10
Complex 03278.1: PLIN5, HTR3C
Complex 03279.1: RRM2, RRM2B
